Reaction: 3'-Phosphoadenylyl sulfate + Brassinolide <-> Adenosine 3',5'-bisphosphate + Brassinolide 22-O-sulfate (SABIO-RK)

Arabidopsis thaliana: Sulfotransferases (EC 2.8.2).
  3'-Phosphoadenylyl sulfate + Brassinolide => Brassinolide 22-O-sulfate + Adenosine 3',5'-bisphosphate; rate law Michaelis-Menten; recombinant; pH 7.5, 25 °C; Km(Brassinolide) 1.6e-05 M, Vmax 5e-09 katal g^-1, concentration(3'-Phosphoadenylyl sulfate) 5e-06 M, Vmax/Km(Brassinolide) 0.0003 katal M^-1 g^-1, concentration(Brassinolide) 3.2e-06 to 0.000112 M, concentration(unknown compound) 0.1 mg/ml